A glycan

Properties:
* Mass: 1176 (Cer)
* Composition: (Gal)5 (GalNAc)1 (Glc)1 (Cer)1

This glycan is (Gal)5 (GalNAc)1 (Glc)1 (Cer)1.
KEGG glycan G02853

Cross-references:
* CCSD
* GlyTouCan: G04618ND
* JCGGDB: JCGG-STR000239
* LipidBank: GSG1200 GSG1432
